lmln (ZFIN:ZDB-GENE-081104-298)
GO-CAM causal activity model. Organism: Danio rerio.

Annotated activities:
- lmln acts causally upstream of or within neuromast deposition [mutant phenotype: PMID 23422038]
- lmln acts causally upstream of or within sprouting angiogenesis [mutant phenotype: PMID 23422038]
- lmln acts causally upstream of or within melanocyte migration [mutant phenotype: PMID 23422038]